Duloxetine Hydrochloride
Homo sapiens, Comparative Toxicogenomics Database, MeSH D000068736

Duloxetine Hydrochloride results in decreased activity of protein:
- CYP1A1, CYP1B1 (PMID 33814510)
- CYP17A1 (PMID 29100959)
- KCNH2 (PMID 28551711)

Duloxetine Hydrochloride results in increased expression of mRNA:
- HMOX1 (PMID 29134401)

Duloxetine Hydrochloride affects the localization of protein:
- NFE2L2 (PMID 29134401)

Duloxetine Hydrochloride results in increased expression of protein:
- PRL (PMID 17606668)

Interactions in context:
- Duloxetine Hydrochloride binds to and results in decreased activity of AR protein (PMID 25752796)
- Duloxetine Hydrochloride inhibits the reaction [CYP17A1 protein results in increased hydroxylation of Pregnenolone] (PMID 29100959)
- Duloxetine Hydrochloride inhibits the reaction [[CYP17A1 protein results in increased hydroxylation of Pregnenolone] which results in increased chemical synthesis of 17-alpha-Hydroxypregnenolone] (PMID 29100959)
- Duloxetine Hydrochloride inhibits the reaction [CYP17A1 protein results in increased hydroxylation of Progesterone] (PMID 29100959)
- Duloxetine Hydrochloride inhibits the reaction [[CYP17A1 protein results in increased hydroxylation of Progesterone] which results in increased chemical synthesis of 17-alpha-Hydroxyprogesterone] (PMID 29100959)
- Duloxetine Hydrochloride inhibits the reaction [CYP17A1 protein results in increased metabolism of 17-alpha-Hydroxypregnenolone] (PMID 29100959)
- Duloxetine Hydrochloride inhibits the reaction [[CYP17A1 protein results in increased metabolism of 17-alpha-Hydroxypregnenolone] which results in increased chemical synthesis of Dehydroepiandrosterone] (PMID 29100959)
- Duloxetine Hydrochloride inhibits the reaction [CYP17A1 protein results in increased metabolism of 17-alpha-Hydroxyprogesterone] (PMID 29100959)
- Duloxetine Hydrochloride inhibits the reaction [[CYP17A1 protein results in increased metabolism of 17-alpha-Hydroxyprogesterone] which results in increased chemical synthesis of Androstenedione] (PMID 29100959)

Effects on cell and tissue processes:
- 2-(4-morpholinyl)-8-phenyl-4H-1-benzopyran-4-one inhibits the reaction [Duloxetine Hydrochloride inhibits the reaction [Rotenone results in increased cell growth]], in Neurons, Cell Line, Tumor (PMID 29134401)
- Duloxetine Hydrochloride inhibits the reaction [Rotenone results in increased cell growth], in Neurons, Cell Line, Tumor (PMID 29134401)
- zinc protoporphyrin inhibits the reaction [Duloxetine Hydrochloride inhibits the reaction [Rotenone results in increased cell growth]], in Neurons, Cell Line, Tumor (PMID 29134401)
- [Duloxetine Hydrochloride results in decreased activity of CYP17A1 protein] which results in increased negative regulation of lyase activity (PMID 29100959)
- [Duloxetine Hydrochloride results in decreased activity of CYP17A1 protein] which results in increased negative regulation of monooxygenase activity (PMID 29100959)
- Duloxetine Hydrochloride results in increased negative regulation of steroid hormone biosynthetic process, in Adrenal Cortex, Cell Line, Tumor (PMID 29100959)
- [Duloxetine Hydrochloride results in increased negative regulation of steroid hormone biosynthetic process] which results in decreased abundance of Androstenedione, in Adrenal Cortex, Cell Line, Tumor (PMID 29100959)
- [Duloxetine Hydrochloride results in increased negative regulation of steroid hormone biosynthetic process] which results in decreased abundance of Cortisone, in Adrenal Cortex, Cell Line, Tumor (PMID 29100959)
- [Duloxetine Hydrochloride results in increased negative regulation of steroid hormone biosynthetic process] which results in decreased abundance of Cortodoxone, in Adrenal Cortex, Cell Line, Tumor (PMID 29100959)
- [Duloxetine Hydrochloride results in increased negative regulation of steroid hormone biosynthetic process] which results in decreased abundance of Dehydroepiandrosterone, in Adrenal Cortex, Cell Line, Tumor (PMID 29100959)
- [Duloxetine Hydrochloride results in increased negative regulation of steroid hormone biosynthetic process] which results in decreased abundance of Estradiol, in Adrenal Cortex, Cell Line, Tumor (PMID 29100959)
- [Duloxetine Hydrochloride results in increased negative regulation of steroid hormone biosynthetic process] which results in decreased abundance of Hydrocortisone, in Adrenal Cortex, Cell Line, Tumor (PMID 29100959)
- [Duloxetine Hydrochloride results in increased negative regulation of steroid hormone biosynthetic process] which results in decreased abundance of Testosterone, in Adrenal Cortex, Cell Line, Tumor (PMID 29100959)
- [Duloxetine Hydrochloride results in increased negative regulation of steroid hormone biosynthetic process] which results in increased abundance of Desoxycorticosterone, in Adrenal Cortex, Cell Line, Tumor (PMID 29100959)
- [Duloxetine Hydrochloride results in increased negative regulation of steroid hormone biosynthetic process] which results in increased abundance of Pregnenolone, in Adrenal Cortex, Cell Line, Tumor (PMID 29100959)
- [Duloxetine Hydrochloride results in increased negative regulation of steroid hormone biosynthetic process] which results in increased abundance of Progesterone, in Adrenal Cortex, Cell Line, Tumor (PMID 29100959)
- 2-(4-morpholinyl)-8-phenyl-4H-1-benzopyran-4-one inhibits the reaction [Duloxetine Hydrochloride inhibits the reaction [Rotenone results in increased reactive oxygen species biosynthetic process]], in Neurons, Cell Line, Tumor (PMID 29134401)
- Duloxetine Hydrochloride inhibits the reaction [Rotenone results in increased reactive oxygen species biosynthetic process], in Neurons, Cell Line, Tumor (PMID 29134401)
- zinc protoporphyrin inhibits the reaction [Duloxetine Hydrochloride inhibits the reaction [Rotenone results in increased reactive oxygen species biosynthetic process]], in Neurons, Cell Line, Tumor (PMID 29134401)
- Duloxetine Hydrochloride affects regulation of blood pressure, in Cardiovascular System (PMID 11282251, 17472422)
- Duloxetine Hydrochloride results in increased regulation of blood pressure, in Cardiovascular System (PMID 17121211)
